RNF123: innate immunity interactions
Curated in InnateDB. Organism: Homo sapiens.

Complex of 3 interactors (physical association). anti tag coimmunoprecipitation, epithelial cell, embryonic kidney cell line, PMID 27312109
RNF123 interacts with DDX58 (physical association). anti tag coimmunoprecipitation, epithelial cell, embryonic kidney cell line, PMID 27312109; anti bait coimmunoprecipitation, epithelial cell, cervical cancer cell line, PMID 27312109
RNF123 interacts with IFIH1 (physical association). anti tag coimmunoprecipitation, epithelial cell, embryonic kidney cell line, PMID 27312109; anti bait coimmunoprecipitation, epithelial cell, cervical cancer cell line, PMID 27312109
ZNF277 interacts with RNF123 (physical association). anti tag coimmunoprecipitation, epithelial cell, embryonic kidney cell line, PMID 26186194